fenvalerate
organism not stated, Comparative Toxicogenomics Database, MeSH C017690

Fenvalerate results in decreased activity of protein:
- THRB (PMID 20410157)
